# carbohydrate 4-sulfotransferase 8
KEGG ortholog K09672
Symbol: CHST8
EC: 2.8.2.-

[Pathways]
  Various types of N-glycan biosynthesis (map00513)
  Metabolic pathways (map01100)

[Functional classification]
  KEGG Orthology (KO) > Brite Hierarchies > Protein families: metabolism > Glycosyltransferases
  Glycosyltransferases > Unclassified > Sulfotransferases

[Genes in model organisms]
  Homo sapiens (human): CHST8
  Mus musculus (house mouse): Chst8
  Rattus norvegicus (rat): Chst8
  Danio rerio (zebrafish): si:ch211-269c21.2, chst8

[Cross-references]
  GO: 0001537

[References]
  Xia G et al. Molecular cloning and expression of the pituitary glycoprotein hormone N-acetylgalactosamine-4-O-sulfotransferase. J Biol Chem 275:38402-9 (2000) doi:10.1074/jbc.M007821200
  Hiraoka N et al. Molecular cloning and expression of two distinct human N-acetylgalactosamine 4-O-sulfotransferases that transfer sulfate to GalNAc beta 1-->4GlcNAc beta 1-->R in both N- and O-glycans. Glycobiology 11:495-504 (2001) doi:10.1093/glycob/11.6.495
